MNXR151313: medium-chain-fatty-acid--[acyl-carrier-protein] ligase

Reaction: diphosphate + AMP + O-(S-octanoylpantetheine-4'-phosphoryl)-L-serine residue = ATP + a soluble [acyl-carrier protein] + octanoate
Mass and charge balanced.
Compounds:
- diphosphate (MNXM11; chebi:33019), HO7P2, charge -3, SMILES [H]OP(=O)([O-])OP(=O)([O-])[O-]
- AMP (MNXM728294; chebi:456215), C10H12N5O7P, charge -2, SMILES NC1=NC=NC2=C1N=CN2[C@@H]1O[C@H](COP(=O)([O-])[O-])[C@@H](O)[C@H]1O
- O-(S-octanoylpantetheine-4'-phosphoryl)-L-serine residue (MNXM728539; chebi:78463), C22H39N3O9PS*2, charge -1, SMILES [*]N[C@@H](COP(=O)([O-])OCC(C)(C)[C@@H](O)C(=O)NCCC(=O)NCCSC(=O)CCCCCCC)C([*])=O
- ATP (MNXM3; chebi:30616), C10H12N5O13P3, charge -4, SMILES NC1=NC=NC2=C1N=CN2[C@@H]1O[C@H](COP(=O)([O-])OP(=O)([O-])OP(=O)([O-])[O-])[C@@H](O)[C@H]1O
- a soluble [acyl-carrier protein] (MNXM740695; metacycM:ACP), C14H25N3O8PS*2, charge -1, SMILES [*]N[C@@H](COP(=O)([O-])OCC(C)(C)[C@@H](O)C(=O)NCCC(=O)NCCS)C([*])=O
- octanoate (MNXM750; chebi:25646), C8H15O2, charge -1, SMILES CCCCCCCC(=O)[O-]
EC numbers: 6.2.1.47 (medium-chain-fatty-acid--[acyl-carrier-protein] ligase)

The same reaction in each source database:
- MetaCyc RXN-5741: octanoate + a soluble [acyl-carrier protein] + ATP => an octanoyl-[acp] + AMP + diphosphate
